X 910279
Homo sapiens, Comparative Toxicogenomics Database, MeSH C102911

Interactions in context:
- X 910279 inhibits the reaction [Ubiquinone affects the reaction [DHODH protein results in increased oxidation of 4,5-dihydroorotic acid]] (PMID 11248707)
